Variant: PDGFRA avapritinib-susceptible variation
KEGG variant 5156v2, Homo sapiens
Type: 
Gene: PDGFRA  platelet-derived growth factor receptor alpha isoform 1 precursor

## Variations
mutation D842V; ClinVar: 13543; dbSNP: rs121908585

## Drugs that target it
Avapritinib: D11279<US>

## References
Evans EK et al. A precision therapy against cancers driven by KIT/PDGFRA mutations. Sci Transl Med 9:eaao1690 (2017) doi:10.1126/scitranslmed.aao1690
Avapritinib Approved for GIST Subgroup. Cancer Discov 2159-8290.CD-NB2020-003 (2020) doi:10.1158/2159-8290.CD-NB2020-003
Florou V et al. Precision medicine in gastrointestinal stromal tumors. Discov Med 28:267-276 (2019)
Gebreyohannes YK et al. Robust Activity of Avapritinib, Potent and Highly Selective Inhibitor of Mutated KIT, in Patient-derived Xenograft Models of Gastrointestinal Stromal Tumors. Clin Cancer Res 25:609-618 (2019) doi:10.1158/1078-0432.CCR-18-1858
